PRNP: innate immunity interactions
Curated in InnateDB. Organism: Homo sapiens.

ADAM23 interacts with PRNP (physical association). coimmunoprecipitation, epithelial cell, embryonic kidney cell line, PMID 19477226; pull down, epithelial cell, embryonic kidney cell line, PMID 19477226